# homoserine kinase
KEGG ortholog K00872
Symbol: thrB
EC: 2.7.1.39

Reactions catalysed
  ATP + L-Homoserine <=> ADP + O-Phospho-L-homoserine (R01771)

Pathways
  Glycine, serine and threonine metabolism (map00260)
  Cysteine and methionine metabolism (map00270)
  Metabolic pathways (map01100)
  Biosynthesis of secondary metabolites (map01110)
  Microbial metabolism in diverse environments (map01120)
  Biosynthesis of amino acids (map01230)

Modules
  Methionine biosynthesis, aspartate => homoserine => methionine (M00017)
  Threonine biosynthesis, aspartate => homoserine => threonine (M00018)

Functional classification
  Enzymes > 2. Transferases > 2.7  Transferring phosphorus-containing groups > 2.7.1  Phosphotransferases with an alcohol group as acceptor > 2.7.1.39  homoserine kinase

Genes in model organisms
  Saccharomyces cerevisiae (budding yeast): THR1
  Arabidopsis thaliana (thale cress): HSK
  Escherichia coli K-12 MG1655: thrB
  Bacillus subtilis subsp. subtilis 168: thrB
  Schizosaccharomyces pombe (fission yeast): thr1
  Oryza sativa japonica (Japanese rice): 4331255
  Mycobacterium tuberculosis H37Rv: thrB
  Synechocystis sp. PCC 6803: thrB

Cross-references
  COG: COG0083
  GO: 0004413

References
  Lee M and Leustek T. Identification of the gene encoding homoserine kinase from Arabidopsis thaliana and characterization of the recombinant enzyme derived from the gene. Arch Biochem Biophys 372:135-42 (1999) doi:10.1006/abbi.1999.1481
